S-(2-Hydroxyacyl)glutathione (cpd12422) in ModelSEED biochemistry

formula C12H17N3O8RS, charge -1, mass 363.0; SMILES *C(=O)C(O)SC[C@H](NC(=O)CC[C@H]([NH3+])C(=O)[O-])C(=O)NCC(=O)[O-]

Synonyms: S-(2-hydroxyacyl)glutathione anion; an S-(2-hydroxyacyl)glutathione

KEGG C03899; ChEBI 71261

Consumed in:
- H2O + S-(2-Hydroxyacyl)glutathione <=> GSH + 2-Hydroxy carboxylate (rxn06584, EC 3.1.2.6)
- H2O + S-(2-Hydroxyacyl)glutathione <=> GSH + a 2-hydroxy carboxylate (rxn49438)